Organism: Rhizorhabdus wittichii (strain DSM 6014 / CCUG 31198 / JCM 15750 / NBRC 105917 / EY 4224 / RW1) (Sphingomonas wittichii)

Member: Anhydro-N-acetylmuramic acid kinase, gene anmK (Swit_1512), UniProt A5V6F9, EC 2.7.1.170
  1,6-anhydro-N-acetyl-beta-muramate + ATP + H2O = N-acetyl-D-muramate 6-phosphate + ADP + H(+) [RHEA:24952]
  Evidence for the pathway: by sequence model

Pathway: 1,6-anhydro-N-acetylmuramate degradation (amino-sugar metabolism) in Rhizorhabdus wittichii (strain DSM 6014 / CCUG 31198 / JCM 15750 / NBRC 105917 / EY 4224 / RW1) (Sphingomonas wittichii).
